Zbtb46 (MGI:MGI:1919397)
Organism: Mus musculus
Type: Gene Ontology causal activity model

Annotated activities:
- Zbtb46 acts causally upstream of or within negative regulation of monocyte differentiation [mutant phenotype: PMID 22615127]
- Zbtb46 acts causally upstream of or within negative regulation of granulocyte differentiation [mutant phenotype: PMID 22615127]
- Zbtb46 acts causally upstream of or within positive regulation of dendritic cell differentiation [mutant phenotype: PMID 22615127]
- Zbtb46 acts causally upstream of or within negative regulation of dendritic cell differentiation [mutant phenotype: PMID 22615127]
- Zbtb46 acts causally upstream of or within negative regulation of macrophage differentiation [mutant phenotype: PMID 22615127]